MNXR171223: reaction in the MetaNetX namespace

Reaction: a ribonucleotide in RNA + S-adenosyl-L-methionine = a 2'-O-methylribonucleotide in RNA + S-adenosyl-L-homocysteine
Not balanced or not checked.
Compounds:
- a ribonucleotide in RNA (MNXM1091057; rheaG:15261)
- S-adenosyl-L-methionine (MNXM1363767; chebi:59789), C15H23N6O5S, charge 1, SMILES C[S+](CC[C@H]([NH3+])C(=O)[O-])C[C@H]1O[C@@H](N2C=NC3=C2N=CN=C3N)[C@H](O)[C@@H]1O
- a 2'-O-methylribonucleotide in RNA (MNXM1091058; rheaG:15262)
- S-adenosyl-L-homocysteine (MNXM1102167; chebi:57856), C14H20N6O5S, charge 0, SMILES NC1=NC=NC2=C1N=CN2[C@@H]1O[C@H](CSCC[C@H]([NH3+])C(=O)[O-])[C@@H](O)[C@H]1O

The same reaction in each source database:
- Rhea 58956: a ribonucleotide in RNA + S-adenosyl-L-methionine = a 2'-O-methylribonucleotide in RNA + S-adenosyl-L-homocysteine + H(+)
